Subunit: CD79A
Organism: Homo sapiens

Complexes listed under this subunit:
B-AgR: CD79A, CD79B [SPIKE]
BCR-Mk: , , CD79A, CD79B [SIGNOR]
BCR-Ml: , , CD79A, CD79B [SIGNOR]
BCR-Dk: , , CD79A, CD79B [SIGNOR]
BCR-Dl: , , CD79A, CD79B [SIGNOR]